Causal activity model. Organism: Mus musculus.

1. activity of Bloc1s6 [PMID 29074498]
   is causally upstream of or within protein secretion [PMID 29074498]
2. activity of Hps1 [PMID 29074498]
   is causally upstream of or within protein secretion [PMID 29074498]
3. activity of Hps6 [PMID 29074498]
   is causally upstream of or within protein secretion [PMID 29074498]
4. activity of Rab27a [PMID 29074498]
   is causally upstream of or within protein secretion [PMID 29074498]
5. activity of Fth1 [PMID 29074498]
   occurs in: cytosol [PMID 29074498]
6. activity of Fth1 [PMID 29074498]
   occurs in: membrane [PMID 29074498]

Gene products: Bloc1s6, Fth1, Hps1, Hps6, Rab27a

Model: Bloc1s6, Fth1, Hps1, Hps6, Rab27a mouse PMID:29074498